Organism: Escherichia coli K-12

Components:
- mlaF (Intermembrane phospholipid transport system ATP-binding protein MlaF, UniProt P63386)
- mlaB (Intermembrane phospholipid transport system binding protein MlaB, UniProt P64602)
- mlaD (Intermembrane phospholipid transport system binding protein MlaD, UniProt P64604), 6 copies
- mlaE (Intermembrane phospholipid transport system permease protein MlaE, UniProt P64606)

EC: 3.6.3
Evidence: physical interaction evidence used in manual assertion (ECO:0000353); intact:EBI-20199478

Complex: MlaFEDB lipid transport complex
Complex Portal accession: CPX-3464
Also called: MlaFEDB complex

Required for the maintenance of asymmetery of the outer membrane, with an outer leaflet rich in lipopolysaccharide and an inner leaflet composed of phospholipids. MlaC (P0ADV7) shuttles phospholipid substrates between the inner membrane MlaFEDB transporter and an outer membrane complex, diffusing across the periplasm to the MlaFEDB complex in the inner membrane, where ATP hydrolysis may facilitate extraction of the lipid from MlaC and/or the translocation of the lipid into the inner membrane.

Properties: mlaD exists as a hexamer, forming a ring with a central hydrophobic pore.

Gene Ontology: membrane (GO:0016020); phospholipid transport (GO:0015914); phospholipid-translocating ATPase complex (GO:1990531); ATPase-coupled intramembrane lipid transporter activity (GO:0140326); phospholipid binding (GO:0005543); phospholipid transfer activity (GO:0120014)